A mathematical model

114. 1.8.1.4: Dihydrolipoylprotein [intracellular] + NAD+ [intracellular] => Lipoylprotein [intracellular] + NADH [intracellular] + H+ [intracellular]
115. 1.14.13.39: L-Arginine [intracellular] + Oxygen [intracellular] + NADPH [intracellular] => Nitric oxide [intracellular] + L-Citrulline [intracellular] + NADP+ [intracellular] + 3 H+ [intracellular]
116. 1.2.7.1: Oxidized ferredoxin [intracellular] + Pyruvate [intracellular] + CoA [intracellular] <=> Reduced ferredoxin [intracellular] + Acetyl-CoA [intracellular] + CO2 [intracellular]
117. 1.2.7.3: Oxidized ferredoxin [intracellular] + 2-Oxoglutarate [intracellular] + CoA [intracellular] <=> Reduced ferredoxin [intracellular] + Succinyl-CoA [intracellular] + CO2 [intracellular]
118. Pyruvate:carbon-dioxide ligase (ADP-forming): ATP [intracellular] + Pyruvate [intracellular] + HCO3- [intracellular] => ADP [intracellular] + Orthophosphate [intracellular] + Oxaloacetate [intracellular] + H+ [intracellular]
119. ATP:riboflavin 5'-phosphotransferase: ATP [intracellular] + Riboflavin [intracellular] => ADP [intracellular] + FMN [intracellular] + H+ [intracellular]
120. N-Acetyl-L-glutamate-5-semialdehyde:NADP+ 5-oxidoreductase: N-Acetyl-L-glutamate 5-semialdehyde [intracellular] + Orthophosphate [intracellular] + NADP+ [intracellular] <=> N-Acetyl-L-glutamate 5-phosphate [intracellular] + NADPH [intracellular] + H+ [intracellular]
121. Citrate oxaloacetate-lyase ((pro-3S)-CH2COO- -> acetyl-CoA): Acetyl-CoA [intracellular] + H2O [intracellular] + Oxaloacetate [intracellular] => Citrate [intracellular] + CoA [intracellular] + H+ [intracellular]
122. Riboflavin-5-phosphate phosphohydrolase (acid optimum): FMN [intracellular] + H2O [intracellular] => Riboflavin [intracellular] + Orthophosphate [intracellular]
123. Lycopene cyclase: gamma-Carotene [intracellular] + NADPH [intracellular] => beta-Carotene [intracellular] + NADP+ [intracellular] + H+ [intracellular]
124. 3.1.3.12: alpha,alpha'-Trehalose 6-phosphate [intracellular] + H2O [intracellular] => alpha,alpha-Trehalose [intracellular] + Orthophosphate [intracellular]
125. N-[(R)-4'-Phosphopantothenoyl]-L-cysteine carboxy-lyase: (R)-4'-Phosphopantothenoyl-L-cysteine [intracellular] + H+ [intracellular] => Pantetheine 4'-phosphate [intracellular] + CO2 [intracellular]
126. ATP:(d)GMP phosphotransferase: ATP [intracellular] + GMP [intracellular] <=> ADP [intracellular] + GDP [intracellular]
127. Glycine:lipoylprotein oxidoreductase (decarboxylating and: Glycine [intracellular] + Lipoylprotein [intracellular] => S-Aminomethyldihydrolipoylprotein [intracellular] + CO2 [intracellular]
128. (S)-Malate:NADP+ oxidoreductase: (S)-Malate [intracellular] + NAD+ [intracellular] <=> Oxaloacetate [intracellular] + NADH [intracellular] + H+ [intracellular]
129. Substrate,reduced-flaboprotein:oxygen oxidoreductase: Melatonin [intracellular] + Reduced flavoprotein [intracellular] + Oxygen [intracellular] + H+ [intracellular] <=> 6-Hydroxymelatonin [intracellular] + Oxidized flavoprotein [intracellular] + H2O [intracellular]
130. (S)-3-Hydroxybutanoyl-CoA hydro-lyase: (S)-3-Hydroxybutanoyl-CoA [intracellular] <=> Crotonoyl-CoA [intracellular] + H2O [intracellular]
131. Exchange: (Phosphonate): (nothing) => Phosphonate (E) [extracellular]
132. 6.1.1.15: ATP [intracellular] + L-Proline [intracellular] + tRNA(Pro) [intracellular] => AMP [intracellular] + Pyrophosphate [intracellular] + L-Prolyl-tRNA(Pro) [intracellular] + H+ [intracellular]
133. Exchange: (Glycoaldehyde): (nothing) => Glycolaldehyde (E) [extracellular]
134. L-Serine:tRNA(Ser) ligase (AMP-forming): ATP [intracellular] + L-Serine [intracellular] + tRNA(Ser) [intracellular] => AMP [intracellular] + Pyrophosphate [intracellular] + L-Seryl-tRNA(Ser) [intracellular] + H+ [intracellular]
135. Exchange: (Hypoxanthine): (nothing) => Hypoxanthine (E) [extracellular]
136. L-Threonine:tRNA(Thr) ligase (AMP-forming): ATP [intracellular] + L-Threonine [intracellular] + tRNA(Thr) [intracellular] => AMP [intracellular] + Pyrophosphate [intracellular] + L-Threonyl-tRNA(Thr) [intracellular] + H+ [intracellular]
137. 6.1.1.2: ATP [intracellular] + L-Tryptophan [intracellular] + tRNA(Trp) [intracellular] => AMP [intracellular] + Pyrophosphate [intracellular] + L-Tryptophanyl-tRNA(Trp) [intracellular] + H+ [intracellular]
138. Exchange: (Arsenite): (nothing) => Arsenite (E) [extracellular]
139. Exchange: (Uridine): (nothing) => Uridine (E) [extracellular]
140. Exchange: (Inosine): (nothing) => Inosine (E) [extracellular]
141. D-erythro-1-(Imidazol-4-yl)glycerol 3-phosphate hydro-lyase: D-erythro-1-(Imidazol-4-yl)glycerol 3-phosphate [intracellular] <=> 3-(Imidazol-4-yl)-2-oxopropyl phosphate [intracellular] + H2O [intracellular]
142. Exchange: (Guanine): (nothing) => Guanine (E) [extracellular]
143. 5-Amino-6-(5-phosphoribitylamino)uracil:NADP+ 1'-oxidoreductase: 5-Amino-6-(5'-phosphoribosylamino)uracil [intracellular] + NADPH [intracellular] + H+ [intracellular] => 5-Amino-6-(5'-phosphoribitylamino)uracil [intracellular] + NADP+ [intracellular]
144. Exchange: (Uracil): (nothing) => Uracil (E) [extracellular]
145. 2,5-Diamino-6-hydroxy-4-(5-phosphoribosylamino)-pyrimidine: 2,5-Diamino-6-hydroxy-4-(5'-phosphoribosylamino)-pyrimidine [intracellular] + H2O [intracellular] => 5-Amino-6-(5'-phosphoribosylamino)uracil [intracellular] + NH3 [intracellular]
146. 6.1.1.20: ATP [intracellular] + L-Phenylalanine [intracellular] + tRNA(Phe) [intracellular] => AMP [intracellular] + Pyrophosphate [intracellular] + L-Phenylalanyl-tRNA(Phe) [intracellular] + H+ [intracellular]
147. L-Methionine:tRNAMet ligase (AMP-forming): ATP [intracellular] + L-Methionine [intracellular] + tRNA(Met) [intracellular] => AMP [intracellular] + Pyrophosphate [intracellular] + L-Methionyl-tRNA [intracellular] + H+ [intracellular]
148. 6.1.1.6: ATP [intracellular] + L-Lysine [intracellular] + tRNA(Lys) [intracellular] => AMP [intracellular] + Pyrophosphate [intracellular] + L-Lysyl-tRNA [intracellular] + H+ [intracellular]
149. ATP:sulfate adenylyltransferase: ATP [intracellular] + Sulfate [intracellular] <=> Pyrophosphate [intracellular] + Adenylylsulfate [intracellular]
150. Phosphoenolpyruvate:3-phosphoshikimate: Phosphoenolpyruvate [intracellular] + Shikimate 3-phosphate [intracellular] <=> Orthophosphate [intracellular] + 5-O-(1-Carboxyvinyl)-3-phosphoshikimate [intracellular]
151. 6.1.1.21: ATP [intracellular] + L-Histidine [intracellular] + tRNA(His) [intracellular] => AMP [intracellular] + Pyrophosphate [intracellular] + L-Histidyl-tRNA(His) [intracellular] + H+ [intracellular]
152. Glycine:tRNA(Gly) ligase (AMP-forming): ATP [intracellular] + Glycine [intracellular] + tRNA(Gly) [intracellular] => AMP [intracellular] + Pyrophosphate [intracellular] + Glycyl-tRNA(Gly) [intracellular] + H+ [intracellular]
153. 6.1.1.4: ATP [intracellular] + L-Leucine [intracellular] + tRNA(Leu) [intracellular] => AMP [intracellular] + Pyrophosphate [intracellular] + L-Leucyl-tRNA [intracellular] + H+ [intracellular]
154. 6.1.1.5: ATP [intracellular] + L-Isoleucine [intracellular] + tRNA(Ile) [intracellular] => AMP [intracellular] + Pyrophosphate [intracellular] + L-Isoleucyl-tRNA(Ile) [intracellular] + H+ [intracellular]
155. Formamide amidohydrolase: Formamide [intracellular] + H2O [intracellular] => Formate [intracellular] + NH3 [intracellular] + H+ [intracellular]
156. ATP:pantothenate 4'-phosphotransferase: ATP [intracellular] + Pantothenate [intracellular] => ADP [intracellular] + D-4'-Phosphopantothenate [intracellular] + H+ [intracellular]
157. ATP:nucleoside-diphosphate phosphatransferase: ATP [intracellular] + GDP [intracellular] <=> ADP [intracellular] + GTP [intracellular]
158. L-Histidinol-phosphate phosphohydrolase: L-Histidinol phosphate [intracellular] + H2O [intracellular] + H+ [intracellular] <=> L-Histidinol [intracellular] + Orthophosphate [intracellular]
159. L-Histidinol:NAD+ oxidoreductase: L-Histidinol [intracellular] + NAD+ [intracellular] <=> L-Histidinal [intracellular] + NADH [intracellular] + 2 H+ [intracellular]
160. Exchange: (Adenine): (nothing) => Adenine (E) [extracellular]
161. Acetyl phosphate phosphohydrolase: Acetyl phosphate [intracellular] + H2O [intracellular] => Acetate [intracellular] + Orthophosphate [intracellular] + H+ [intracellular]
162. Acetate:CoA ligase (AMP-forming): ATP [intracellular] + Acetate [intracellular] => Pyrophosphate [intracellular] + Acetyl adenylate [intracellular]
163. Exchange: (Pantothenate): (nothing) => Pantothenate (E) [extracellular]
164. Exchange: (Ferrichrome): (nothing) => Ferrichrome (E) [extracellular]
165. Exchange: (Vit B12): (nothing) => Vitamin B12 (E) [extracellular]
166. L-Cysteine:tRNA(Cys) ligase (AMP-forming): ATP [intracellular] + L-Cysteine [intracellular] + tRNA(Cys) [intracellular] => AMP [intracellular] + Pyrophosphate [intracellular] + L-Cysteinyl-tRNA(Cys) [intracellular] + H+ [intracellular]
167. Exchange: (Adenosine-GDP-cobinamide): (nothing) => Adenosine-GDP-Cobinamide (E) [extracellular]
168. L-Glutamate:tRNA(Gln) ligase (AMP-forming): ATP [intracellular] + L-Glutamate [intracellular] + tRNA(Gln) [intracellular] => AMP [intracellular] + Pyrophosphate [intracellular] + L-Glutamyl-tRNA(Gln) [intracellular] + H+ [intracellular]
169. Exchange: (3-P-D-Glycerate): (nothing) => 3-Phospho-D-Glycerate (E) [extracellular]
170. Exchange: (Betaine): (nothing) => Betaine (E) [extracellular]
171. Exchange: (Formate): (nothing) => Formate (E) [extracellular]
172. Exchange: (Oxalate): (nothing) => Oxalate (E) [extracellular]
173. 1.2.1.2: Formate [intracellular] + NAD+ [intracellular] <=> CO2 [intracellular] + NADH [intracellular]
174. Exchange: (Cytosine): (nothing) => Cytosine (E) [extracellular]
175. Exchange: (Thymine): (nothing) => Thymine (E) [extracellular]
176. L-Aspartate:tRNAAsp ligase (AMP-forming): ATP [intracellular] + L-Aspartate [intracellular] + tRNA(Asn) [intracellular] => AMP [intracellular] + Pyrophosphate [intracellular] + L-Aspartyl-tRNA(Asn) [intracellular] + H+ [intracellular]
177. 6.1.1.19: ATP [intracellular] + L-Arginine [intracellular] + tRNA(Arg) [intracellular] => AMP [intracellular] + Pyrophosphate [intracellular] + L-Arginyl-tRNA(Arg) [intracellular] + H+ [intracellular]
178. Lauroyl-CoA:acetyl-CoA C-acyltransferase: Lauroyl-CoA [intracellular] + Acetyl-CoA [intracellular] <=> CoA [intracellular] + 3-Oxotetradecanoyl-CoA [intracellular]
179. Cytidine-5'-monophosphate phosphohydrolase: CMP [intracellular] + H2O [intracellular] => Cytidine [intracellular] + Orthophosphate [intracellular]
180. Geranylgeranyl diphosphate:sn-3-O-(geranylgeranyl)glycerol: Geranylgeranyl diphosphate [intracellular] + sn-3-O-(Geranylgeranyl)glycerol 1-phosphate [intracellular] <=> Pyrophosphate [intracellular] + 2,3-Bis-O-(geranylgeranyl)glycerol 1-phosphate [intracellular] + H+ [intracellular]
181. Lauroyl-CoA:(acceptor) 2,3-oxidoreductase: Lauroyl-CoA [intracellular] + FAD [intracellular] => 2-trans-Dodecenoyl-CoA [intracellular] + FADH2 [intracellular]
182. ATP:nicotinamide-nucleotide adenylyltransferase: ATP [intracellular] + Nicotinate D-ribonucleotide [intracellular] => Pyrophosphate [intracellular] + Deamino-NAD+ [intracellular]
183. ATP:CMP phosphotransferase: ATP [intracellular] + CMP [intracellular] <=> ADP [intracellular] + CDP [intracellular]
184. 5'-Phosphoribosylformylglycinamide:L-glutamine amido-ligase: ATP [intracellular] + 5'-Phosphoribosyl-N-formylglycinamide [intracellular] + L-Glutamine [intracellular] + H2O [intracellular] => ADP [intracellular] + Orthophosphate [intracellular] + 2-(Formamido)-N1-(5'-phosphoribosyl)acetamidine [intracellular] + L-Glutamate [intracellular] + 2 H+ [intracellular]
185. O3-Acetyl-L-serine acetate-lyase (adding hydrogen sulfide): O-Acetyl-L-serine [intracellular] + Thiosulfate [intracellular] + Thioredoxin [intracellular] => L-Cysteine [intracellular] + Sulfite [intracellular] + Oxidized thioredoxin [intracellular] + Acetate [intracellular] + H+ [intracellular]
186. Nicotinate D-ribonucleotide phosphohydrolase: Nicotinate D-ribonucleotide [intracellular] + H2O [intracellular] => Nicotinate D-ribonucleoside [intracellular] + Orthophosphate [intracellular]
187. Nicotinate-nucleotide:pyrophosphate phosphoribosyltransferase: Pyridine-2,3-dicarboxylate [intracellular] + 5-Phospho-alpha-D-ribose 1-diphosphate [intracellular] + H+ [intracellular] => Nicotinate D-ribonucleotide [intracellular] + Pyrophosphate [intracellular] + CO2 [intracellular]
188. 6,7-Dimethyl-8-(1-D-ribityl)lumazine:6,7-dimethyl-8-(1-D-ribityl): 4-(1-D-Ribitylamino)-5-amino-2,6-dihydroxypyrimidine [intracellular] + 3, 4-Dihydroxy-2-butanone 4-phosphate [intracellular] => 6,7-Dimethyl-8-(1-D-ribityl)lumazine [intracellular] + Orthophosphate [intracellular] + 2 H2O [intracellular] + H+ [intracellular]
189. 3-Aminopropanoate:2-oxoglutarate aminotransferase: beta-Alanine [intracellular] + 2-Oxoglutarate [intracellular] => 3-Oxopropanoate [intracellular] + L-Glutamate [intracellular]
190. N-Succinyl-L-2,6-diaminoheptanedioate:2-ocoglytarate: N-Succinyl-LL-2,6-diaminoheptanedioate [intracellular] + 2-Oxoglutarate [intracellular] <=> N-Succinyl-2-L-amino-6-oxoheptanedioate [intracellular] + L-Glutamate [intracellular]
191. UTP:alpha-D-hexose-1-phosphate uridylyltransferase: UTP [intracellular] + alpha-D-Galactose 1-phosphate [intracellular] <=> Pyrophosphate [intracellular] + UDP-D-galactose [intracellular]
192. 1.5.1.5: 5,10-Methylenetetrahydrofolate [intracellular] + NADP+ [intracellular] <=> 5,10-Methenyltetrahydrofolate [intracellular] + NADPH [intracellular]
193. glycine synthase: 5,10-Methylenetetrahydrofolate [intracellular] + NH3 [intracellular] + CO2 [intracellular] + NADH [intracellular] + H+ [intracellular] <=> Glycine [intracellular] + Tetrahydrofolate [intracellular] + NAD+ [intracellular]
194. ATP:adenylylsulfate 3'-phosphotransferase: ATP [intracellular] + Adenylylsulfate [intracellular] => ADP [intracellular] + 3'-Phosphoadenylyl sulfate [intracellular] + H+ [intracellular]
195. 3-Carboxy-3-hydroxy-4-methylpentanoate 3-methyl-2-oxobutanoate-lyase: Acetyl-CoA [intracellular] + 3-Methyl-2-oxobutanoic acid [intracellular] + H2O [intracellular] => 2-Isopropylmalate [intracellular] + CoA [intracellular] + H+ [intracellular]
196. L-Valine:2-oxoglutarate aminotransferase: L-Valine [intracellular] + 2-Oxoglutarate [intracellular] <=> 3-Methyl-2-oxobutanoic acid [intracellular] + L-Glutamate [intracellular]
197. (R)-2,3-Dihydroxy-3-methylbutanoate:NADP+ oxidoreductase: (R)-2,3-Dihydroxy-3-methylbutanoate [intracellular] + NADP+ [intracellular] <=> NADPH [intracellular] + 3-Hydroxy-3-methyl-2-oxobutanoic acid [intracellular] + H+ [intracellular]
198. (R)-2,3-Dihydroxy-3-methylbutanoate hydro-lyase: (R)-2,3-Dihydroxy-3-methylbutanoate [intracellular] => 3-Methyl-2-oxobutanoic acid [intracellular] + H2O [intracellular]
199. Growth: Protein: 248.21 L-Alanine [intracellular] + 24.82 L-Cysteine [intracellular] + 325.68 L-Aspartate [intracellular] + 368.67 L-Glutamate [intracellular] + 107.76 L-Phenylalanine [intracellular] + 249.99 Glycine [intracellular] + 46.48 L-Histidine [intracellular] + 121.33 L-Isoleucine [intracellular] + 97.7 L-Lysine [intracellular] + 210.08 L-Leucine [intracellular] + 55.06 L-Methionine [intracellular] + 81.42 L-Asparagine [intracellular] + 159.82 L-Proline [intracellular] + 110.12 L-Glutamine [intracellular] + 168.82 L-Arginine [intracellular] + 148.08 L-Serine [intracellular] + 185.04 L-Threonine [intracellular] + 213.87 L-Valine [intracellular] + 33.73 L-Tryptophan [intracellular] + 74.12 L-Tyrosine [intracellular] => BM: Amino acids (OD ml) [intracellular]
200. Growth: (Assemble): BM: Amino acids (OD ml) [intracellular] + BM: S-layer glyco (OD ml) [intracellular] + BM: DNA (OD ml) [intracellular] + BM: RNA (OD ml) [intracellular] + BM: Lipids (OD ml) [intracellular] + BM: Salts (OD ml) [intracellular] + BM: Cofactors (OD ml) [intracellular] + BM: Energy (OD ml) [intracellular] => Biomass (OD ml) [intracellular]
201. Growth: DNA: 3.73 dATP [intracellular] + 3.73 dTTP [intracellular] + 2.16 dCTP [intracellular] + 2.16 dGTP [intracellular] => 11.78 Pyrophosphate [intracellular] + BM: DNA (OD ml) [intracellular]
202. Growth: S-layer glyco: 4.44 N-Acetyl-D-glucosamine 6-phosphate [intracellular] + 9.61 D-Glucose [intracellular] + 9.61 D-Galactose [intracellular] + 20.7 Sulfate [intracellular] => 4.44 Orthophosphate [intracellular] + BM: S-layer glyco (OD ml) [intracellular]
203. Growth: Cofactors: 0.04 FAD [intracellular] + 0.04 NAD+ [intracellular] + 0.04 NADP+ [intracellular] + 0.06 Tetrahydrofolate [intracellular] + 0.06 5,10-Methylenetetrahydrofolate [intracellular] + 0.06 10-Formyltetrahydrofolate [intracellular] + 0.03 Siroheme [intracellular] + 0.02 Cobamide coenzyme [intracellular] + 0.04 CoA [intracellular] + 0.1 Retinal [intracellular] + 0.02 Menaquinone [intracellular] => BM: Cofactors (OD ml) [intracellular]
204. Growth: RNA: 21.16 ATP [intracellular] + 21.16 UTP [intracellular] + 12.21 CTP [intracellular] + 12.21 GTP [intracellular] => 66.74 Pyrophosphate [intracellular] + BM: RNA (OD ml) [intracellular]
205. Xanthosine-5'-phosphate:L-glutamine amido-ligase (AMP-forming): ATP [intracellular] + Xanthosine 5'-phosphate [intracellular] + L-Glutamine [intracellular] + H2O [intracellular] => AMP [intracellular] + Pyrophosphate [intracellular] + GMP [intracellular] + L-Glutamate [intracellular] + 2 H+ [intracellular]
206. Growth: Salts: 2813.36 Cl- [intracellular] + 2813.36 Sodium [intracellular] => BM: Salts (OD ml) [intracellular]
207. Growth: Lipids: 23.58 2,3-Di-O-phytanyl-sn-glycerol [intracellular] => BM: Lipids (OD ml) [intracellular]
208. Growth: Energy: ATP [intracellular] + H2O [intracellular] => ADP [intracellular] + Orthophosphate [intracellular] + BM: Energy (OD ml) [intracellular]
209. GMP:pyrophosphate phosphoribosyltransferase: Guanine [intracellular] + 5-Phospho-alpha-D-ribose 1-diphosphate [intracellular] => GMP [intracellular] + Pyrophosphate [intracellular] + H+ [intracellular]
210. Guanosine 5'-monophosphate phosphohydrolase: GMP [intracellular] + H2O [intracellular] => Guanosine [intracellular] + Orthophosphate [intracellular]
211. 5,10-Methylenetetrahydrofolate:3-methyl-2-oxobutanoate: 5,10-Methylenetetrahydrofolate [intracellular] + 3-Methyl-2-oxobutanoic acid [intracellular] + H2O [intracellular] => Tetrahydrofolate [intracellular] + 2-Dehydropantoate [intracellular]
212. 1.1.1.86: (R)-2,3-Dihydroxy-3-methylbutanoate [intracellular] + NADP+ [intracellular] <=> (S)-2-Acetolactate [intracellular] + NADPH [intracellular] + H+ [intracellular]
213. Adenine aminohydrolase: Adenine [intracellular] + H2O [intracellular] => Hypoxanthine [intracellular] + NH3 [intracellular] + H+ [intracellular]
214. ATP:NAD+ 2'-phosphotransferase: ATP [intracellular] + NAD+ [intracellular] => ADP [intracellular] + NADP+ [intracellular] + H+ [intracellular]
215. 2.7.1.50: ATP [intracellular] + 5-(2-Hydroxyethyl)-4-methylthiazole [intracellular] => ADP [intracellular] + 4-Methyl-5-(2-phosphoethyl)-thiazole [intracellular] + H+ [intracellular]
216. L-Proline:NADP+ 5-oxidoreductase: (S)-1-Pyrroline-5-carboxylate [intracellular] + NADPH [intracellular] + 2 H+ [intracellular] <=> L-Proline [intracellular] + NADP+ [intracellular]
217. Oxid Phos: C I (NADH): NADH [intracellular] + Menaquinone [intracellular] + 5 H+ [intracellular] => NAD+ [intracellular] + Menaquinol [intracellular] + 4 H+ (pmf associated) [intracellular]
218. Oxid Phos: Complex V: ADP [intracellular] + Orthophosphate [intracellular] + 10 H+ (pmf associated) [intracellular] <=> ATP [intracellular] + H2O [intracellular] + 9 H+ [intracellular]
219. Oxid Phos: C I (Ferredoxin): Reduced ferredoxin [intracellular] + Menaquinone [intracellular] + 3 H+ [intracellular] => Oxidized ferredoxin [intracellular] + Menaquinol [intracellular] + 2 H+ (pmf associated) [intracellular]
220. Oxid Phos: Complex III: Menaquinol [intracellular] + 2 H+ [intracellular] + 2 Halocyanin (oxidized) [intracellular] => Menaquinone [intracellular] + 2 H+ (pmf associated) [intracellular] + 2 Halocyanin (reduced) [intracellular]
221. Oxid Phos: Complex IV: Oxygen [intracellular] + 4 Halocyanin (reduced) [intracellular] + 4 H+ [intracellular] => 2 H2O [intracellular] + 4 H+ (pmf associated) [intracellular] + 4 Halocyanin (oxidized) [intracellular]
222. Prephytoene diphosphate:geranylgeranyl-diphosphate: Prephytoene diphosphate [intracellular] + NADPH [intracellular] => Pyrophosphate [intracellular] + NADP+ [intracellular] + Phytoene [intracellular] + 2 H+ [intracellular]
223. (S)-3-Hydroxyisobutyryl-CoA hydro-lyase: 2-Methylprop-2-enoyl-CoA [intracellular] + H2O [intracellular] => (S)-3-Hydroxyisobutyryl-CoA [intracellular]
224. 3-Methyl-2-oxopentanoate:lipoamide oxidoreductase(decarboxylating: 3-Methyl-2-oxopentanoate [intracellular] + Lipoamide [intracellular] + H+ [intracellular] => S-(2-Methylbutanoyl)-dihydrolipoamide [intracellular] + CO2 [intracellular]
225. L-Proline:NAD+ 5-oxidoreductase: (S)-1-Pyrroline-5-carboxylate [intracellular] + NADH [intracellular] + 2 H+ [intracellular] <=> L-Proline [intracellular] + NAD+ [intracellular]
226. beta-D-Glucose 6-phosphate ketol-isomerase: beta-D-Glucose 6-phosphate [intracellular] <=> D-Fructose 6-phosphate [intracellular]
227. (R)-4'-Phosphopantothenate:L-cysteine ligase: CTP [intracellular] + D-4'-Phosphopantothenate [intracellular] + L-Cysteine [intracellular] => CDP [intracellular] + Orthophosphate [intracellular] + (R)-4'-Phosphopantothenoyl-L-cysteine [intracellular] + H+ [intracellular]
228. -: L-Glutamate 5-semialdehyde [intracellular] <=> (S)-1-Pyrroline-5-carboxylate [intracellular] + H2O [intracellular] + H+ [intracellular]
229. L-Glutamate-5-semialdehyde:NADP+ 5-oxidoreductase (phosphorylationg): L-Glutamyl 5-phosphate [intracellular] + NADPH [intracellular] + H+ [intracellular] <=> L-Glutamate 5-semialdehyde [intracellular] + Orthophosphate [intracellular] + NADP+ [intracellular]
230. (R)-4'-Phosphopantothenate:L-cysteine ligase: ATP [intracellular] + D-4'-Phosphopantothenate [intracellular] + L-Cysteine [intracellular] => ADP [intracellular] + Orthophosphate [intracellular] + (R)-4'-Phosphopantothenoyl-L-cysteine [intracellular] + H+ [intracellular]
231. Lycopene cyclase: Lycopene [intracellular] => gamma-Carotene [intracellular]
232. O-Phospho-L-homoserine phospho-lyase (adding water): O-Phospho-L-homoserine [intracellular] + H2O [intracellular] => L-Threonine [intracellular] + Orthophosphate [intracellular]
233. 3-Methylbutanoyl-CoA:(acceptor) 2,3-oxidoreductase: 3-Methylbutanoyl-CoA [intracellular] + FAD [intracellular] => 3-Methylcrotonyl-CoA [intracellular] + FADH2 [intracellular]
234. (2S,3S)-3-Hydroxy-2-methylbutanoyl-CoA:NAD+ oxidoreductase: (2S,3S)-3-Hydroxy-2-methylbutanoyl-CoA [intracellular] + NAD+ [intracellular] <=> 2-Methylacetoacetyl-CoA [intracellular] + NADH [intracellular] + H+ [intracellular]
235. 2.3.1.-: S-(3-Methylbutanoyl)-dihydrolipoamide [intracellular] + CoA [intracellular] => 3-Methylbutanoyl-CoA [intracellular] + Dihydrolipoamide [intracellular]
236. L-Cystathionine L-homocysteine-lyase (deaminating): L-Cystathionine [intracellular] + H2O [intracellular] => L-Homocysteine [intracellular] + NH3 [intracellular] + Pyruvate [intracellular] + H+ [intracellular]
237. Cystathionine L-homocysteine-lyase (deaminating): Cystathionine [intracellular] + H2O [intracellular] => L-Homocysteine [intracellular] + NH3 [intracellular] + Pyruvate [intracellular] + H+ [intracellular]
238. O-Succinyl-L-homoserine succinate-lyase (adding cysteine): O-Succinyl-L-homoserine [intracellular] + Hydrogen sulfide [intracellular] => L-Homocysteine [intracellular] + Succinate [intracellular]
239. O-Acetyl-L-homoserine acetate-lyase (adding methanethiol): O-Acetyl-L-homoserine [intracellular] + Hydrogen sulfide [intracellular] => L-Homocysteine [intracellular] + Acetate [intracellular]
240. Palmitate:CoA ligase (AMP-forming): ATP [intracellular] + Hexadecanoic acid [intracellular] + CoA [intracellular] <=> AMP [intracellular] + Palmitoyl-CoA [intracellular] + Pyrophosphate [intracellular] + H+ [intracellular]
241. (2S,3S)-3-Hydroxy-2-methylbutanoyl-CoA hydro-liase: 2-Methylbut-2-enoyl-CoA [intracellular] + H2O [intracellular] => (2S,3S)-3-Hydroxy-2-methylbutanoyl-CoA [intracellular]
242. 1-(5-Phospho-D-ribosyl)-5-amino-4-imidazolecarboxylate carboxy-lyase: 1-(5-Phospho-D-ribosyl)-5-amino-4-imidazolecarboxylate [intracellular] + H+ [intracellular] <=> Aminoimidazole ribotide [intracellular] + CO2 [intracellular]
243. 2-(Formamido)-N1-(5-phosphoribosyl)acetamidine cyclo-ligase: ATP [intracellular] + 2-(Formamido)-N1-(5'-phosphoribosyl)acetamidine [intracellular] => ADP [intracellular] + Orthophosphate [intracellular] + Aminoimidazole ribotide [intracellular] + H+ [intracellular]
244. Palmitoyl-CoA:oxygen 2-oxidoreductase: Palmitoyl-CoA [intracellular] + FAD [intracellular] => trans-Hexadec-2-enoyl-CoA [intracellular] + FADH2 [intracellular]
245. ATP:nucleoside-phosphate phosphotransferase: ATP [intracellular] + UMP [intracellular] <=> ADP [intracellular] + UDP [intracellular]
246. 2'-Deoxycytidine diphosphate:oxidized-thioredoxin 2'-oxidoreductase: Thioredoxin [intracellular] + CDP [intracellular] => dCDP [intracellular] + Oxidized thioredoxin [intracellular] + H2O [intracellular]
247. ATP:nucleoside-diphosphate phosphatransferase: ATP [intracellular] + UDP [intracellular] <=> ADP [intracellular] + UTP [intracellular]
248. Chorismate pyruvate-lyase (amino-accepting): Chorismate [intracellular] + NH3 [intracellular] <=> Anthranilate [intracellular] + Pyruvate [intracellular] + H2O [intracellular]
249. Chorismate pyruvate-lyase (amino-accepting): Chorismate [intracellular] + L-Glutamine [intracellular] <=> Anthranilate [intracellular] + Pyruvate [intracellular] + L-Glutamate [intracellular] + H+ [intracellular]
250. Adenosine 3',5'-bisphosphate,sulfite:oxidized-thioredoxin: Thioredoxin [intracellular] + 3'-Phosphoadenylyl sulfate [intracellular] => Oxidized thioredoxin [intracellular] + Sulfite [intracellular] + Adenosine 3',5'-bisphosphate [intracellular] + 2 H+ [intracellular]
251. D-Glyceraldehyde-3-phosphate ketol-isomerase: D-Glyceraldehyde 3-phosphate [intracellular] <=> Glycerone phosphate [intracellular]
252. Symport: (Glycine:H+): Glycine (E) [extracellular] + H+ (pmf associated) [intracellular] <=> Glycine [intracellular] + H+ [intracellular]
253. Symport: (L-Leucine:H+): L-Leucine (E) [extracellular] + H+ (pmf associated) [intracellular] <=> L-Leucine [intracellular] + H+ [intracellular]
254. 3-Oxopropanoate:NAD+ oxidoreductase (decarboxylating,: 3-Oxopropanoate [intracellular] + CoA [intracellular] + NAD+ [intracellular] + H+ [intracellular] => Acetyl-CoA [intracellular] + CO2 [intracellular] + NADH [intracellular] + H+ [intracellular]
255. (R)-Lactate:NAD+ oxidoreductase: (R)-Lactate [intracellular] + NAD+ [intracellular] <=> Pyruvate [intracellular] + NADH [intracellular] + H+ [intracellular]
256. Symport: (L-Valine:H+): L-Valine (E) [extracellular] + H+ (pmf associated) [intracellular] <=> L-Valine [intracellular] + H+ [intracellular]
257. Symport: (L-Threonine:H+): L-Threonine (E) [extracellular] + H+ (pmf associated) [intracellular] <=> L-Threonine [intracellular] + H+ [intracellular]
258. Symport: (Alanine:H+): L-Alanine (E) [extracellular] + H+ (pmf associated) [intracellular] <=> L-Alanine [intracellular] + H+ [intracellular]
259. L-1-Pyrroline-5-carboxylate:NAD+ oxidoreductase: (S)-1-Pyrroline-5-carboxylate [intracellular] + NADP+ [intracellular] + 2 H2O [intracellular] => L-Glutamate [intracellular] + NADPH [intracellular] + H+ [intracellular]
260. 4.2.1.17: Crotonoyl-CoA [intracellular] + H2O [intracellular] <=> 3-Hydroxybutanoyl-CoA [intracellular]
261. L-1-Pyrroline-5-carboxylate:NAD+ oxidoreductase: (S)-1-Pyrroline-5-carboxylate [intracellular] + NAD+ [intracellular] + 2 H2O [intracellular] => L-Glutamate [intracellular] + NADH [intracellular] + H+ [intracellular]
262. 2'-Deoxyguanosine 5'-diphosphate:oxidized-thioredoxin: GDP [intracellular] + Thioredoxin [intracellular] => dGDP [intracellular] + Oxidized thioredoxin [intracellular] + H2O [intracellular]

This is Gonzalez2010_N_pharaonis_metabolism (BioModels MODEL1011080001).

Publication: PMID 20543878

This is metabolic network reconstruction of Natronomonas pharaonis described in the article
Characterization of growth and metabolism of the haloalkaliphile Natronomonas pharaonis.
Gonzalez O, Oberwinkler T, Mansueto L, Pfeiffer F, Mendoza E, Zimmer R, Oesterhelt D. PLoS Comput Biol. 2010 Jun 3;6(6):e1000799. PMID: 20543878 , DOI: e1000799. doi:10.1371/journal.pcbi.1000799
Abstract:
Natronomonas pharaonis is an archaeon adapted to two extreme conditions: high salt concentration and alkaline pH. It has become one of the model organisms for the study of extremophilic life. Here, we present a genome-scale, manually curated metabolic reconstruction for the microorganism. The reconstruction itself represents a knowledge base of the haloalkaliphile's metabolism and, as such, would greatly assist further investigations on archaeal pathways. In addition, we experimentally determined several parameters relevant to growth, including a characterization of the biomass composition and a quantification of carbon and oxygen consumption. Using the metabolic reconstruction and the experimental data, we formulated a constraints-based model which we used to analyze the behavior of the archaeon when grown on a single carbon source. Results of the analysis include the finding that Natronomonas pharaonis, when grown aerobically on acetate, uses a carbon to oxygen consumption ratio that is theoretically near-optimal with respect to growth and energy production. This supports the hypothesis that, under simple conditions, the microorganism optimizes its metabolism with respect to the two objectives. We also found that the archaeon has a very low carbon efficiency of only about 35%. This inefficiency is probably due to a very low P/O ratio as well as to the other difficulties posed by its extreme environment.
This model was downloaded from the supplemetary materials to the article. To make this file valid SBML, some minor changes had to be done. The reaction Test_sink and empty lists were removed. (part 3 of 6)